Text mining of the figure suggests these Homo sapiens genes: STAT3, FOXP3, CD4
Text mining of the figure suggests these Mus musculus genes: Stat3, Od, Tme, Foxp3, Cd4

Caption: Mechanisms that involved soluble factors in PCa. A) TGFβ: PPARδ, a TGFβ target gene, play a crucial role in regulating TGFβ paradox in cancer (from oncosuppressor to a tumor-promoting factor); PPARδ repression increases the inhibitory effect of TGFβ on tumor cell while PPARδ induction promotes TGFβ pro-tumoral functions; one of the crucial roles of TGFβ in orchestrating TME is mainly focused on immune cells on which works as immune suppressor molecule thus sustaining immune pro-tumoral functions; TGFβ is involved in Treg cell development and differentiation by inducing Foxp3 expression, a specific marker of Treg subset that controls and maintains immune tolerance and homeostasis. B) IL-6: IL-6 mediated activation of signal transducer and activator of transcription (STAT)/Janus kinase (JAK) axis has been demonstrated to support PCa cell proliferation, via extracellular signal-regulated kinase 1 and 2 (ERK1/2)-mitogen activated protein kinase (MAPK) pathway, and the phosphoinositide 3-kinase (PI3-K) pathway; IL-6 play a major role in increasing PCa aggressiveness by instructing EMT and homing of metastatic clones to the bone; IL-6 receptor (IL-6R) signaling has been demonstrated to be crucial in favoring the neuroendocrine differentiation in PCa, by the canonical activation of STAT3 transcription factor. C) IL-10: IL-10 is expressed by several cell types of the immune system, including dendritic cells (DCs), NK cells [–], eosinophils, neutrophils, and T cell subsets. IL-10 also induces expression of neuroendocrine markers and programmed death-ligand 1 (PD-L1) in PCa cells. D) IL-23: IL-23 mediate expansion of Th17 cells and acts as a prognostic factor in patients with metastatic PCa; other mechanisms involving IL-23 as regulator of metastatic PCa, include the altered stimulation of the retinoic acid receptor-related orphan receptor gamma (RORγ) and STAT3 pathways; IL-23, produced by MDSCs, serve as promoter of castration-resistant prostate cancer (CRPC), by activating androgen receptor (AR) signaling and enhancing cell proliferation in a non-cell autonomous manner in PCa. prolif: proliferation; Th2: T helper 2; red arrows up and down: upregulation/increase and downregulation/decrease
Paper: The tumor innate immune microenvironment in prostate cancer: an overview of soluble factors and cellular effectors. Maria Teresa Palano, et al. Explor Target Antitumor Ther. 2022;3(5):694-718. PMC9630328, F1
Pathway figure: Tumor innate immune microenvironment in prostate cancer: an overview of soluble factors and cellular effectors
